# C1a-C1x:*-O2x:O2a-O2x; O1a-O2x:*-C1x:C8y-C8y
KEGG reaction class RC00925 (atom-type changes at the reaction centre, the different atoms and the matched atoms)

[Substrate-product pairs]
  Berberine / Columbamine
  Calycosin / Pseudobaptigenin
  (S)-Scoulerine / (S)-Cheilanthifoline
  (S)-Scoulerine / (S)-Nandinine
  (S)-Canadine / Isocorypalmine
  (S)-Cheilanthifoline / Stylopine
  (+)-Pinoresinol / (+)-Piperitol
  Pratensein / 5-Hydroxypseudobaptigenin
  Matairesinol / Pluviatolide
  Sesamin / (+)-Piperitol
  (-)-8-Demethylmaritidine / Vittatine

[Reactions]
  2 Columbamine + Oxygen <=> 2 Berberine + 2 H2O (R00044)
  (S)-Scoulerine + [Reduced NADPH---hemoprotein reductase] + Oxygen <=> (S)-Cheilanthifoline + [Oxidized NADPH---hemoprotein reductase] + 2 H2O (R03834)
  Isocorypalmine + [Reduced NADPH---hemoprotein reductase] + Oxygen <=> (S)-Canadine + [Oxidized NADPH---hemoprotein reductase] + 2 H2O (R04400)
  (S)-Cheilanthifoline + [Reduced NADPH---hemoprotein reductase] + Oxygen <=> Stylopine + [Oxidized NADPH---hemoprotein reductase] + 2 H2O (R04690)
  Calycosin + [Reduced NADPH---hemoprotein reductase] + Oxygen <=> Pseudobaptigenin + [Oxidized NADPH---hemoprotein reductase] + 2 H2O (R07745)
  Pratensein + [Reduced NADPH---hemoprotein reductase] + Oxygen <=> 5-Hydroxypseudobaptigenin + [Oxidized NADPH---hemoprotein reductase] + 2 H2O (R09602)
  Matairesinol + [Reduced NADPH---hemoprotein reductase] + Oxygen <=> Pluviatolide + [Oxidized NADPH---hemoprotein reductase] + 2 H2O (R11222)
  (S)-Scoulerine + [Reduced NADPH---hemoprotein reductase] + Oxygen <=> (S)-Nandinine + [Oxidized NADPH---hemoprotein reductase] + 2 H2O (R11405)
  (-)-8-Demethylmaritidine <=> Vittatine (R11760)
  (+)-Pinoresinol + [Reduced NADPH---hemoprotein reductase] + Oxygen <=> (+)-Piperitol + [Oxidized NADPH---hemoprotein reductase] + 2 H2O (R12153)
  (+)-Piperitol + [Reduced NADPH---hemoprotein reductase] + Oxygen <=> Sesamin + [Oxidized NADPH---hemoprotein reductase] + 2 H2O (R12154)

[Pathways]
  Isoflavonoid biosynthesis (rn00943)
  Isoquinoline alkaloid biosynthesis (rn00950)
  Biosynthesis of various plant secondary metabolites (rn00999)
  Metabolic pathways (rn01100)
  Biosynthesis of secondary metabolites (rn01110)

[Orthologs]
  (S)-stylopine/(S)-canadine/(S)-nandinine synthase [EC:1.14.19.64 1.14.19.68 1.14.19.73] (K13395)
  (S)-cheilanthifoline synthase [EC:1.14.19.65] (K21070)
  (-)-pluviatolide synthase [EC:1.14.19.72] (K21207)
  (+)-piperitol/(+)-sesamin synthase [EC:1.14.19.74] (K22995)
